MNXR200679: UDP-3-O-(3-hydroxymyristoyl)glucosamine N-acyltransferase

Reaction: UDP-3-O-[(3R)-3-hydroxy-hexadecanoyl]-alpha-D-glucosamine (MNXM1132809) + O-(S-3R-hydroxyoctadecanoylpantetheine-4'-phosphoryl)-L-serine residue (MNXM12849) = UDP-2-N-[(3R)-3-hydroxyoctadecanoyl]-3-O-[(3R)-3-hydroxyhexadecanoyl]-alpha-D-glucosamine (MNXM1559536) + H(+) (MNXM1) + a soluble [acyl-carrier protein] (MNXM740695)
Mass and charge balanced.
Compounds:
- UDP-3-O-[(3R)-3-hydroxy-hexadecanoyl]-alpha-D-glucosamine (MNXM1132809; metacycM:CPD-24236), C31H54N3O18P2, charge -1, SMILES CCCCCCCCCCCCC[C@@H](O)CC(=O)O[C@@H]1[C@@H]([NH3+])[C@@H](OP(=O)([O-])OP(=O)([O-])OC[C@H]2O[C@@H](N3C=CC(=O)NC3=O)[C@H](O)[C@@H]2O)O[C@H](CO)[C@H]1O
- O-(S-3R-hydroxyoctadecanoylpantetheine-4'-phosphoryl)-L-serine residue (MNXM12849; chebi:78488), C32H59N3O10PS*2, charge -1, SMILES [*]N[C@@H](COP(=O)([O-])OCC(C)(C)[C@@H](O)C(=O)NCCC(=O)NCCSC(=O)C[C@H](O)CCCCCCCCCCCCCCC)C([*])=O
- UDP-2-N-[(3R)-3-hydroxyoctadecanoyl]-3-O-[(3R)-3-hydroxyhexadecanoyl]-alpha-D-glucosamine (MNXM1559536; metacycM:CPD-24807), C49H87N3O20P2, charge -2, SMILES CCCCCCCCCCCCCCC[C@@H](O)CC(=O)N[C@H]1[C@@H](OP(=O)([O-])OP(=O)([O-])OC[C@H]2O[C@@H](N3C=CC(=O)NC3=O)[C@H](O)[C@@H]2O)O[C@H](CO)[C@@H](O)[C@@H]1OC(=O)C[C@H](O)CCCCCCCCCCCCC
- H(+) (MNXM1; mnx:PROTON), H, charge 1, SMILES [H+]
- a soluble [acyl-carrier protein] (MNXM740695; metacycM:ACP), C14H25N3O8PS*2, charge -1, SMILES [*]N[C@@H](COP(=O)([O-])OCC(C)(C)[C@@H](O)C(=O)NCCC(=O)NCCS)C([*])=O
EC numbers: 2.3.1.191 (UDP-3-O-(3-hydroxymyristoyl)glucosamine N-acyltransferase)

The same reaction in each source database:
- MetaCyc RXNI-27: a (3R)-3-hydroxyoctadecanoyl-[acp] + UDP-3-O-[(3R)-3-hydroxy-hexadecanoyl]-alpha-D-glucosamine => UDP-2-N-[(3R)-3-hydroxyoctadecanoyl]-3-O-[(3R)-3-hydroxyhexadecanoyl]-alpha-D-glucosamine + a soluble [acyl-carrier protein] + H+
